UBASH3A
Organism: Homo sapiens
Identifier: P57075
Protein name: Ubiquitin-associated and SH3 domain-containing protein A

Regulation collected from pathway and interaction resources:
FOXP3 (Forkhead box protein P3) regulates transcription of UBASH3A [HTRIdb; PMID 20554955]
Binding partners, no direction known: CBLB [HINT, HuRI; PMID 31659016]; DAZAP2 [HuRI, IntAct; PMID 21516116, 25416956]; DNM1 [BioGRID, DOMINO; PMID 17382318]; FGFR1OP2 [HINT, HuRI; PMID 35914814]; GFAP [HINT, HuRI; PMID 35914814]; SPRY2 [HuRI, IntAct; PMID 21516116, 25416956]; UBC [HINT, SPIKE; PMID 15159412, 16429130, 17599067, 28607106]

Intercellular roles and location: intracellular